FLT4+KDR
Organism: Homo sapiens

Ligands in cell-cell communication lists:
- VEGFC (Vascular endothelial growth factor C): listed by CellChatDB (via LIANA), CellChatDB v2, LIANA consensus; VEGF signalling; secreted signaling; PMID 16633338
- VEGFD (Vascular endothelial growth factor D): listed by CellChatDB (via LIANA), CellChatDB v2, LIANA consensus; VEGF signalling; secreted signaling; PMID 16633338
- NRP1 (Neuropilin-1): listed by OmniPath ligrecextra; stimulation
- NRP2 (Neuropilin-2): listed by OmniPath ligrecextra; stimulation